MNXR174962: oligopeptide-transporting ATPase

Reaction: H(+) [side 1] + ADP [side 1] + Thiostrepton [side 1] + phosphate [side 1] = ATP [side 1] + Thiostrepton [side 2] + H2O [side 1]
Mass and charge balanced. Transport between compartments.
Compounds:
- H(+) (MNXM1; mnx:PROTON), H, charge 1, SMILES [H+]
- ADP (MNXM40333; chebi:456216), C10H12N5O10P2, charge -3, SMILES NC1=NC=NC2=C1N=CN2[C@@H]1O[C@H](COP(=O)([O-])OP(=O)([O-])[O-])[C@@H](O)[C@H]1O
- Thiostrepton (MNXM740940; seedM:cpd08845), C72H86N19O18S5, charge 1, SMILES C=C(NC(=O)C(=C)NC(=O)C1=CSC(C2=N[C@@H]3C4=CSC(=N4)[C@H]4NC(=O)C5=CSC(=N5)[C@H](C(C)(O)[C@@H](C)O)NC(=O)[C@H]5CSC(=N5)/C(=C/C)NC(=O)[C@H]([C@@H](C)O)NC(=O)C5=CSC(=N5)[C@]3(CC2)NC(=O)[C@H](C)NC(=O)C(=C)NC(=O)[C@H](C)NC(=O)[C@H]([C@@H](C)CC)[NH2+][C@@H]2C=CC3=C([C@H](C)O)C=C(N=C3[C@H]2O)C(=O)O[C@@H]4C)=N1)C(N)=O
- phosphate (MNXM9; chebi:43474), HO4P, charge -2, SMILES [H]OP(=O)([O-])[O-]
- ATP (MNXM3; chebi:30616), C10H12N5O13P3, charge -4, SMILES NC1=NC=NC2=C1N=CN2[C@@H]1O[C@H](COP(=O)([O-])OP(=O)([O-])OP(=O)([O-])[O-])[C@@H](O)[C@H]1O
- H2O (WATER; mnx:WATER), H2O, charge 0, SMILES [H]O[H]
EC numbers: 3.6.3.23 (Transferred entry: 7.4.2.6)

The same reaction in each source database:
- ModelSEED rxn18650 (oligopeptide-transporting ATPase; 3.6.3.23-RXN.ce.metaexp.CPD-13481_CPD-13481; ATP phosphohydrolase (oligopeptide-importing); oligopeptide permease): H2O [inside] + ATP [inside] + Thiostrepton [outside] = ADP [inside] + Phosphate [inside] + H+ [inside] + Thiostrepton [inside]
